Left side:
- sphinganine [sphinganine(1+)]: CHEBI:57817; formula C18H40NO2, charge 1; SMILES CCCCCCCCCCCCCCC[C@@H](O)[C@@H]([NH3+])CO
- octadecanoyl-CoA [stearoyl-CoA(4−)]: CHEBI:57394; formula C39H66N7O17P3S, charge -4; SMILES CCCCCCCCCCCCCCCCCC(=O)SCCNC(=O)CCNC(=O)[C@H](O)C(C)(C)COP(=O)([O-])OP(=O)([O-])OC[C@H]1O[C@@H](n2cnc3c(N)ncnc32)[C@H](O)[C@@H]1OP(=O)([O-])[O-]
Right side:
- N-(octadecanoyl)-sphinganine [N-octodecanoylsphinganine]: CHEBI:67033; formula C36H73NO3, charge 0; SMILES CCCCCCCCCCCCCCCCCC(=O)N[C@@H](CO)[C@H](O)CCCCCCCCCCCCCCC
- CoA [coenzyme A(4−)]: CHEBI:57287; formula C21H32N7O16P3S, charge -4; SMILES CC(C)(COP(=O)([O-])OP(=O)([O-])OC[C@H]1O[C@@H](n2cnc3c(N)ncnc32)[C@H](O)[C@@H]1OP(=O)([O-])[O-])[C@@H](O)C(=O)NCCC(=O)NCCS
- H(+) [hydron]: CHEBI:15378; formula H, charge 1; SMILES [H+]
Reaction SMILES (left to right): CCCCCCCCCCCCCCC[C@@H](O)[C@@H]([NH3+])CO.CCCCCCCCCCCCCCCCCC(=O)SCCNC(=O)CCNC(=O)[C@H](O)C(C)(C)COP(=O)([O-])OP(=O)([O-])OC[C@H]1O[C@@H](N2C=NC3=C2N=CN=C3N)[C@H](O)[C@@H]1OP(=O)([O-])[O-]>>CCCCCCCCCCCCCCCCCC(=O)N[C@@H](CO)[C@H](O)CCCCCCCCCCCCCCC.CC(C)(COP(=O)([O-])OP(=O)([O-])OC[C@H]1O[C@@H](N2C=NC3=C2N=CN=C3N)[C@H](O)[C@@H]1OP(=O)([O-])[O-])[C@@H](O)C(=O)NCCC(=O)NCCS.[H+]
Status: approved, chemically balanced.

Enzymes curated in Swiss-Prot (14 proteins, 3 organisms):
- Homo sapiens (Human): CERS1, Ceramide synthase 1 (P27544; physiological direction left-to-right; experimental; PMID:17977534, PMID:23530041, PMID:26887952); CERS6, Ceramide synthase 6 (Q6ZMG9; physiological direction left-to-right; by similarity); CERS3, Ceramide synthase 3 (Q8IU89; physiological direction left-to-right; by similarity); CERS5, Ceramide synthase 5 (Q8N5B7; physiological direction left-to-right; by similarity); CERS2, Ceramide synthase 2 (Q96G23; physiological direction left-to-right; by similarity); CERS4, Ceramide synthase 4 (Q9HA82; physiological direction left-to-right; experimental; PMID:17977534, PMID:23530041, PMID:29632068, PMID:31916624)
- Mus musculus (Mouse): Cers1, Ceramide synthase 1 (P27545; physiological direction left-to-right; experimental; PMID:15823095, PMID:16951403, PMID:17977534, PMID:18541923, PMID:30605666); Cers3, Ceramide synthase 3 (Q1A3B0; physiological direction left-to-right; experimental; PMID:16753040); Cers6, Ceramide synthase 6 (Q8C172; physiological direction left-to-right; experimental; PMID:15823095, PMID:18541923); Cers2, Ceramide synthase 2 (Q924Z4; physiological direction left-to-right; experimental; PMID:19801672); Cers4, Ceramide synthase 4 (Q9D6J1; physiological direction left-to-right; experimental; PMID:12912983, PMID:15823095); Cers5, Ceramide synthase 5 (Q9D6K9; physiological direction left-to-right; experimental; PMID:12912983, PMID:15823095)
- Bos taurus (Bovine): CERS2, Ceramide synthase 2 (Q3ZBF8; physiological direction left-to-right; by similarity); CERS4, Ceramide synthase 4 (Q5E9R6; physiological direction left-to-right; by similarity)

Literature: PMID:12912983, PMID:18541923, PMID:17977534, PMID:12869556, PMID:12105227, PMID:16753040, PMID:15823095

These participants make up RHEA:36547: sphinganine + octadecanoyl-CoA = N-(octadecanoyl)-sphinganine + CoA + H(+)
Cross-references: MetaCyc RXN-20366
Specific form of: sphinganine + a fatty acyl-CoA = an N-acylsphinganine + CoA + H(+) (RHEA:34735); a sphingoid base + octadecanoyl-CoA = an N-octadecanoyl-sphingoid base + CoA + H(+) (RHEA:61476)
